Selenium compound metabolic process 2 (Mouse)
Organism: Mus musculus
Type: Gene Ontology causal activity model

Steps, upstream to downstream:
1. selenomethionine adenosyltransferase activity, enabled by Mat1a [sequence orthology: PMID 2339986]
   water + L-selenomethionine + ATP(4-) => diphosphate(3-) + hydrogenphosphate + L-adenosylselenomethionine
   occurs in: cytosol [PMID 11320206]
   part of: selenium compound metabolic process [PMID 2339986]
   provides input for step 2 (Hnmt selenol Se-methyltransferase activity)
2. selenol Se-methyltransferase activity, enabled by Hnmt [direct assay: PMID 1711890]
   input: L-adenosylselenomethionine
   occurs in: cytosol [PMID 38446314]
   part of: selenium compound metabolic process [PMID 1711890]
   provides input for step 3 (Ahcy adenosylselenohomocysteinase activity)
3. adenosylselenohomocysteinase activity, enabled by Ahcy [direct assay: PMID 1711890]
   water => adenosine + L-selenohomocysteine
   occurs in: cytosol [PMID 41740191]
   part of: selenium compound metabolic process [PMID 1711890]
   provides input for step 4 (Cbs selenocystathionine beta-synthase activity)
4. selenocystathionine beta-synthase activity, enabled by Cbs [sequence orthology: PMID 6456763]
   L-serine zwitterion + L-selenohomocysteine => water + L-selenocystathionine
   occurs in: cytosol [PMID 6456763]
   part of: selenium compound metabolic process [PMID 6456763]
   provides input for step 5 (Cth selenocystathionine gamma-lyase activity)
5. selenocystathionine gamma-lyase activity, enabled by Cth [direct assay: PMID 16444005]
   water + L-selenocystathionine => ammonia + L-selenocysteine + 2-oxobutanoic acid
   occurs in: cytosol [PMID 16444005]
   part of: selenium compound metabolic process [PMID 16444005]
   provides input for step 6 (Scly selenocysteine lyase activity)
6. selenocysteine lyase activity, enabled by Scly [direct assay: PMID 10692412]
   L-selenocysteine + hydrogen donor => L-alanine zwitterion + selanide + hydrogen acceptor
   occurs in: cytosol [PMID 10692412]
   part of: selenium compound metabolic process [PMID 10692412]

Gene products: Ahcy, Cbs, Cth, Hnmt, Mat1a, Scly